Organism: Methanocaldococcus fervens (strain DSM 4213 / JCM 15782 / AG86) (Methanococcus fervens)

Sub-pathway: FAD from FMN
Step 1 of 1: FAD synthase, gene ribL (Mefer_0147), UniProt C7P607, EC 2.7.7.2
  FMN + ATP + H(+) = FAD + diphosphate [RHEA:17237]
  Cofactors: a divalent metal cation
  Evidence for the pathway: by sequence model

Pathway: FAD biosynthesis (cofactor biosynthesis) in Methanocaldococcus fervens (strain DSM 4213 / JCM 15782 / AG86) (Methanococcus fervens).
